Possible Homo sapiens genes, matched automatically to the figure's text: HTT, PDC, ACD

Caption: Potential synthesis pathways of 16 esters and alcohols. For simplification, ‘pycom’ in gene nomenclature is abbreviated as ‘pc’. The solid arrows indicate that each step of the reaction has been documented. The dashed arrows suggest that the reaction steps are not explicitly recorded and are inferred based on the existing literature.The following are the full names of the key enzymes. BCAT, Branched-chain amino acid aminotransferase; α-KGDH, α-Ketoglutarate dehydrogenase; ACOT, Acyl-CoA thioeaterase; PDC, Pyruvate decarboxylase; ADH, Alcohol dehydrogenase; AAT, Alcohol acetyltransferase; TD, Threonine dehydratase; LHL, Lipid hydrolase; FAD, Fatty acid desaturase; 13-LOX, 13-Lipoxygenase; HPL, Hydroperoxide lyase; ACS, Acyl-CoA Synthetase; ACD, acyl-CoA dehydrogenase; ECH, Enoyl-CoA hydratase; HADH, Hydroxyacyl-CoA dehydrogenase; BK,Beta-ketothiolase
Paper: Integration of volatile and non-volatile metabolites and the transcriptome reveals the formation mechanisms of differential aroma compounds between Pyrus communis and Pyrus pyrifolia cultivars. Jiao Wang, et al. Front Plant Sci. 2025;16(NA). PMC12000086, F5
Pathway figure: Synthesis pathways of 16 esters and alcohols
